Gene set: ANTHER_WALL_TAPETUM
Species: Arabidopsis thaliana
Database: PlantGSEA
Description: PO:0009071 anther wall tapetum
Authors: TAIR workers
Collection: PO

Genes (44):
PGA4, TRANS11, MYB26, HMA4, HSP81-3, LHT2, MYB80, UGP1, ACT12, CLE1, ULT2, TDF1, UGP2, ACOS5, SWEET8, ABCG26, ROXY2, RPK2, CYL1, BAM2, SHT, ATA1, HTR12, LTP12, RHF1A,
DRL1, HMA2, BCP1, PI4K GAMMA 1, HDG9, ROXY1, PAB5, BAM1, HVT1, HSP81-2, SDG4, CYP703A2, TSM1, TKPR2, PFS2, DYT1, ULT1, MYB99, PAB3
